Possible Homo sapiens genes, matched automatically to the figure's text: EGFR, CD86, CD80
Possible Mus musculus genes, matched automatically to the figure's text: Egfr, Pd, Cd86, Cd80

Caption: Mechanism of EGFR‐Driven Immune Suppression and F127ZIF‐8AB680 Intervention in Tumor Immunity. This mechanistic diagram depicts the pathway by which EGFR mutations in tumor cells activate downstream ERK signaling, leading to c‐Jun expression and subsequent upregulation. c‐Jun binds to the CD73 promoter, initiating transcription and resulting in elevated adenosine levels in the tumor microenvironment (TME). High adenosine concentrations impair DC maturation, limiting antigen presentation to CD8+ T cells and thereby suppressing anti‐tumor immune responses. The pH‐responsive nanodrug – F127ZIF‐8AB680 effectively targets CD73, reducing adenosine production in the acidic TME, enhancing DC maturation, and boosting CD8+ T cell activation, ultimately restoring anti‐tumor immunity
Paper: Overcoming EGFR‐Mediated Dendritic Cell Dysfunction to Enhance Anti‐tumor Immunity in EGFR‐Mutant NSCLC by Precisely Targeting CD73 With pH‐responsive Nanocarriers. Xiaoling Shang, et al. Adv Sci (Weinh). 2026 Jan;13(1). PMC12767102, F9
Pathway figure: EGFR‐Driven Immune Suppression and F127ZIF‐8AB680 Intervention in Tumor Immunity
